MNXR167467: reaction in the MetaNetX namespace

Reaction: 1,2,3-tri-(9Z-octadecenoyl)-glycerol + CoA = (9Z)-octadecenoyl-CoA + 2,3-di-(9Z)-octadecenoyl-sn-glycerol
Mass and charge balanced.

The same reaction in each source database:
- Rhea 38439: 2,3-di-(9Z)-octadecenoyl-sn-glycerol + (9Z)-octadecenoyl-CoA = 1,2,3-tri-(9Z-octadecenoyl)-glycerol + CoA
